Bacillus subtilis 168: enzymatic reactions outside pathways, EC 5.4

Source: BsubCyc

Reactions:
- squalene <=> hop-22(29)-ene (EC 5.4.99.17; 5.4.99.17-RXN)
   enzyme: squalene-hopene cyclase, encoded by sqhC (BSU19320)
- a uridine38-40 in tRNA <=> a pseudouridine38-40 in tRNA (EC 5.4.99.12; TRNA-PSEUDOURIDINE-SYNTHASE-I-RXN)
   enzyme: pseudouridylate synthase I, encoded by truA (BSU01480)
   enzyme: tRNA pseudouridine 55 synthase, encoded by truB (BSU16660)
